Pathway figure: Schematic diagram illustrating the antagonistic mechanism employed by ASFV MGF505-4R on IFN-I responses
Paper: African swine fever virus MGF505-4R facilitates cGAS degradation through TOLLIP-mediated selective autophagy and inhibits the formation of ISGF3 to evade innate immunity. Manman Yao, et al. Vet Res. 2025 Jul 5;56(NA). PMC12228400, F11
Text mining of the figure suggests these Homo sapiens genes: CGAS, TBK1, IRF3, TOLLIP, TYK2, JAK1, STAT2

Caption: Schematic diagram illustrating the antagonistic mechanism employed by ASFV MGF505-4R on IFN-I responses. MGF505-4R downregulates the protein level of cGAS by triggering TOLLIP-mediated selective autophagy, thereby antagonizing the IFN-I production induced by the cGAS‒STING pathway. Additionally, MGF505-4R interacts with STAT1 and STAT2, which subsequently interferes with the formation of the ISGF3 heterotrimer and its nuclear translocation, thereby reducing the production of ISGs
